Relations of Homo sapiens GAS2L1 in PhosphoSitePlus, through Pathway Commons

GAS2L1 has its phosphorylation controlled by NEK2 [PMID 18088087, 18220336, 19276368, 19690332, 22424773, 23186163 and 4 more].